Pathway figure: Renin cells in homeostasis, regeneration and immune defence mechanisms
Paper: Renin cells in homeostasis, regeneration and immune defence mechanisms. R. Ariel Gomez, et al. Nat Rev Nephrol. ;14(4):231-245. PMC5854538, F4
Text mining of the figure suggests these Homo sapiens genes: CENPV, FOXD1, RBPJ

Caption: Forkhead box protein D1 (FOXD1)-expressing stromal cells are progenitors for renin precursor cells (RPCs), which in turn differentiate into renin-expressing juxtaglomerular cells, smooth muscle cells (SMCs) and a group of mesangial cells. Deletion of RBP-J in FOXD1 progenitors leads to striking morphological abnormalities characterized by few and thin blood vessels and an absence of renin-producing cells and mesangial cells. The lack of mesangial cells leads to the development of aneurisms in glomeruli. By contrast, deletion of RBP-J in RPCs leads to a change in their fate, as they are no longer able to synthesize renin and properly express smooth muscle genes. Despite the low blood pressure of these mice, the mutant cells are unable to reactivate renin expression. In addition, they do not reactivate renin expression in response to a challenge such as sodium depletion combined with angiotensin-converting enzyme inhibition. E, embryonic day; P, postnatal day; RBP-J, recombining binding protein suppressor of hairless.
